SynGO synapse annotation of Wasf1
Organism: Mus musculus
Type: Gene Ontology causal activity model
Rationale: Figure 4e shows localisation of WASF1(WAVE1) in puncta, with a preference towards dendritic protrusions and spines, upon over expression of WASF1 through WAVE1-GFP plasmid.. Experimental description: Primary hippocampal neurons, taken from P1 pups and grown on a glia bed for 10-20 days were used (Goldin et al. 2001). Cultures were transfected at the age of 7-8 days in vitro (DIV) and visualized within the following week (11-14 DIV). 14/11/2017 Pim - Species of the neuronal culture not stated in the paper. Species traced back to rat via PMID:11150335 referenced in the M&M section. - Overexpressed WAVE1 was of mouse species: " Mouse brain was used to prepare cDNA from which WAVE1, WAVE3, and Nck1" - Annotation made to the mouse species.

Annotated activities:
1. activity of Wasf1 [PMID 16190876]
   occurs in: postsynapse (part of hippocampal formation) [PMID 16190876]

Gene products: Wasf1